# yybP-ykoY regulon

Organism: Burkholderia glumae BGR1
Source: RegPrecise 3
Regulator type: RNA regulatory element
Size: 1 genes in 1 operons
Method: comparative genomics reconstruction; positions are relative to the first gene's start codon

Regulated operons:
Operon COG0530
  Element: AGCGCCTGTCCTAGG... at -237 (score 51.1)
  COG0530 (bglu_2g18590): Inner membrane protein YrbG, predicted calcium/sodium:proton antiporter

Regulator family: RF00080
Regulog: yybP-ykoY - Burkholderia
